Gene set: INFLORESCENCE
Species: Arabidopsis thaliana
Database: PlantGSEA
Description: PO:0009049 inflorescence
Collection: other

Genes (240):
ABCI18, ADC1, ADC2, ADG1, AGL31, AGL72, AGP41, APL1, APL2, APL3, APL4, APS2, ARF10, ARF16, ARPC4, AT1G02710, AT1G09200, AT1G13370, AT1G18530, AT2G22760, AT2G34655, AT2G40250, AT3G09162, AT3G27360, AT4G40030,
AT4G40040, AT5G10390, AT5G10400, AT5G10980, AT5G12910, AT5G58680, AT5G65360, BIL4, BRM, CAM2, CAM9, CAT1, CAT3, CDC45, CEG, CLE10, CLE17, CLE21, CLE4, CLE5, CLE6, CPR1, CSD1, CSD2, CUL4,
CYP88A3, DCAF1, DCL3, DREB26, DRM2, DWF4, DXR, EER4, EFS, emb1211, EMB2729, EMB2773, EMB3119, ERS1, ETR1, FAC19, FAR6, FPS1, FPS2, GA20OX1, GA20OX2, GA3OX3, GAE2, GAE4, GAE6,
GAF1, GCS1, GID1A, GID1B, GID1C, GIP1, GLDP1, GLDP2, GNC, GRP23, HAF01, HAF2, HAM1, HAM2, HAM3, HAT1, HMA4, HMG1, HMG2, HTH, HTR12, HYL1, KAO2, KNATM, LFR,
LPAT2, LPAT3, LPAT4, LPAT5, MBD3, MIF2, MIR162a, MIRO1, MIRO2, MK, MLH3, MLO1, MLO10, MLO11, MLO12, MLO13, MLO2, MLO3, MLO4, MLO5, MLO6, MLO7, MLO8, MLO9, MSL2,
MSL3, MTPA2, MUM4, MYB28, MYBL2, NDA1, NDA2, NDB1, NDB2, NDB3, NDB4, NDC1, NFXL1, NRP1, NRP2, NSI, NTL8, PAN, PAO1, PEX10, PEX12, PFS2, PIPK10, PLDP1, PLDP2,
PLP3b, POLH, PRHA, PRMT4A, PRMT4B, PRP39, PSBQA, PTL, PWD, RAPTOR1, RAPTOR2, RBL, RDR1, RDR2, RGL3, RH36, RHF2A, RHM1, RHM3, ROP2, ROPGEF11, ROXY1, RPI2, SAP130a, SAP130b,
SCAR2, SDG2, SDH3-1, SDH3-2, SE, SEF, SGR2, SK12, SK13, SK18, SK20, SK21, SLK3, SLY2, SMT2, SMT3, SNX2a, SNX2b, SOX, SPL10, SPL11, SPL2, SPP, SPPL1, SPPL2,
SPPL3, SQN, SQS1, SR, SRP3, SUN1, SWA1, TAF11, TAF11b, TAF12, TAF13, TAF2, TAF4, TAF4B, TAF5, TAF6B, TAF8, TAFII15, TAFII21, TAFII59, TBP1, TDF1, TED3, TIP1, TMN1,
TMN6, TMN7, TPL, UBP15, UGE1, UGE3, ULT1, ULT2, USP, WAVE5, WUS, XF1, XTH9, ZEU1, ZFP5
